Published model iWZ663: Reactions with no subsystem (part 1 of 2)
Organism: an organism that the file does not name
568 reactions and 466 genes.

1. aldehyde dehydrogenase (NAD+)
   ABAL + H2O + NAD ⇌ GABA + H + NADH  (cytoplasm)
   Genes: KVU_1860 or KVU_1913

2. delta 1-pyrroline-5-carboxylate dehydrogenase
   2 H2O + NAD + PHC → E4HGLU + H + NADH  (cytoplasm)
   Genes: KVU_1751

3. aspartate aminotransferase(aspB)
   AKG + E4HGLU → GLU + HYDROXYAKG  (cytoplasm)
   Genes: KVU_0685 or KVU_0700 or KVU_1349

4. amino-acid N-acetyltransferase
   ACCOA + GLU → COA + H + NAGLU  (cytoplasm)
   Genes: KVU_2207

5. glutamate N-acetyltransferase
   GLU + NAORN ⇌ NAGLU + ORN  (cytoplasm)
   Genes: KVU_2207

6. acetylglutamate kinase
   ATP + NAGLU → ADP + NAGLUP  (cytoplasm)
   Genes: KVU_2063

7. N-acetyl-gamma-glutamyl-phosphate reductase
   H + NADPH + NAGLUP → NADP + NAGLUS + PI  (cytoplasm)
   Genes: KVU_1663

8. acetylornithine aminotransferase
   GLU + NAGLUS → AKG + NAORN  (cytoplasm)
   Genes: KVU_1736

9. glutamate synthase
   AKG + GLN + H + NADPH → 2 GLU + NADP  (cytoplasm)
   Genes: (KVU_1957 or KVU_PA0240) and KVU_1959

10. aspartate aminotransferase(aspB)
   AKG + ASP ⇌ GLU + OA  (cytoplasm)
   Genes: KVU_0685 or KVU_0700 or KVU_1349

11. aspartate aminotransferase
   AKG + CYS ⇌ GLU + MPYR  (cytoplasm)
   Genes: KVU_0685 or KVU_0700 or KVU_1349

12. acetylornithine/N-succinyldiaminopimelate aminotransferase
   GLU + SAOPIM → AKG + SDAPIM  (cytoplasm)
   Genes: KVU_1736

13. alanine-glyoxylate transaminase
   AKG + GLY ⇌ GLU + GLX  (cytoplasm)
   Genes: KVU_0981

14. branched-chain amino acid aminotransferase(ilvE)
   GLU + OMVAL → AKG + VAL  (cytoplasm)
   Genes: KVU_2273 or KVU_PA0188

15. phosphoserine transaminase(serC)
   GLU + PHP ⇌ 3PSER + AKG  (cytoplasm)
   Genes: KVU_2357

16. phosphoserine phosphatase(serB)
   3PSER + H2O → PI + SER  (cytoplasm)
   Genes: KVU_2349

17. serine O-acetyltransferase(cysE)
   ACCOA + SER ⇌ ASER + COA  (cytoplasm)
   Genes: KVU_0666

18. cysteine synthase(cysK)
   ASER + H2S → AC + CYS + H  (cytoplasm)
   Genes: KVU_1110

19. aldehyde dehydrogenase (NAD+)
   ACAL + H2O + NAD ⇌ AC + 2 H + NADH  (cytoplasm)
   Genes: KVU_1860 or KVU_1913

20. aldehyde dehydrogenase
   ACAL + H2O + PQQ ⇌ AC + H + PQQH2  (cytoplasm)
   Genes: KVU_2415

21. acetyl-CoA synthetase(acs)
   AC + ATP + H → AAD + PPI  (cytoplasm)
   Genes: KVU_1477

22. acetyl-CoA synthetase(acs)
   AAD + COA ⇌ ACCOA + AMP + H  (cytoplasm)
   Genes: KVU_1477

23. 2-isopropylmalate synthase( leuA)
   ACCOA + H2O + OMVAL → COA + H + IPPMAL  (cytoplasm)
   Genes: KVU_1774

24. 3-isopropylmalate dehydratase
   IPPMAL ⇌ CBHCAP  (cytoplasm)
   Genes: peg.409 and peg.410

25. 3-isopropylmalate dehydrogenase(leuB)
   CBHCAP + NAD → H + NADH + OICAP  (cytoplasm)
   Genes: KVU_0184

26. spontaneous
   H + OICAP → 4MOP + CO2  (cytoplasm)

27. branched-chain amino acid aminotransferase(ilvE)
   4MOP + GLU → AKG + LEU  (cytoplasm)
   Genes: KVU_2273 or KVU_PA0188

28. aromatic-amino-acid transaminase
   GLU + PHPYR ⇌ AKG + PHE  (cytoplasm)
   Genes: KVU_0685 or KVU_1349 or KVU_0441 or KVU_1757

29. aromatic-amino-acid transaminase
   4HPP + GLU ⇌ AKG + TYR  (cytoplasm)
   Genes: KVU_0685 or KVU_1349 or KVU_0441 or KVU_1757

30. isocitrate dehydrogenase(icd)
   ICIT + NADP ⇌ AKG + CO2 + NADPH  (cytoplasm)
   Genes: KVU_1326

31. 2-oxoglutarate dehydrogenase
   AKG + COA + NAD → CO2 + NADH + SUCCOA  (cytoplasm)
   Genes: (KVU_1453 or KVU_2452) and KVU_2454 and KVU_2455

32. 2,3,4,5-tetrahydropyridine-2-carboxylate N-succinyltransferase(dapD)
   H2O + SUCCOA + TDHDP → COA + SAOPIM  (cytoplasm)
   Genes: KVU_2136

33. 5-aminolevulinate synthase
   GLY + H + SUCCOA → AMIEVUL + CO2 + COA  (cytoplasm)
   Genes: KVU_0696

34. porphobilinogen synthase
   2 AMIEVUL → 2 H2O + H + PPBG  (cytoplasm)
   Genes: KVU_0578

35. hydroxymethylbilane synthase
   H2O + 4 PPBG → HMTB + 4 NH3  (cytoplasm)
   Genes: KVU_0440

36. uroporphyrinogen-III synthase
   HMTB → H2O + UPGIII  (cytoplasm)
   Genes: KVU_2181

37. uroporphyrinogen decarboxylase
   4 H + UPGIII → 4 CO2 + CPGIII  (cytoplasm)
   Genes: peg.682

38. coproporphyrinogen III oxidase
   CPGIII + 2 H + O2 → 2 CO2 + 2 H2O + PPGIX  (cytoplasm)
   Genes: KVU_0437

39. protoporphyrinogen oxidase
   3 O2 + 2 PPGIX ⇌ 6 H2O + 2 PPRIX  (cytoplasm)
   Genes: KVU_0100

40. ferrochelatase
   FE2 + PPRIX ⇌ HEME + 2 H  (cytoplasm)
   Genes: KVU_2226

41. protoheme IX farnesyltransferase
   FRDP + H2O + HEME ⇌ HEMEO + PPI  (cytoplasm)
   Genes: KVU_0308

42. oxygen-independent coproporphyrinogen III oxidase
   CPGIII + 2 SAM → 2 CO2 + 2 DAD5 + 2 MET + PPGIX  (cytoplasm)
   Genes: KVU_0028 or KVU_2244

43. peptide-methionine (S)-S-oxide reductase
   H2O + MET + TRDOX ⇌ METOX + TRDRD  (cytoplasm)
   Genes: KVU_0330

44. ribonucleoside-diphosphate reductase
   ADP + TRDRD → DADP + H2O + TRDOX  (cytoplasm)
   Genes: KVU_1092 and KVU_1093 and KVU_1094

45. adenylate kinase(adk)
   ATP + DAMP ⇌ ADP + DADP  (cytoplasm)
   Genes: KVU_2082

46. nucleoside-diphosphate kinase(ndk)
   ATP + DADP ⇌ ADP + DATP  (cytoplasm)
   Genes: KVU_1128

47. nucleoside-triphosphate pyrophosphatase
   DATP + H2O → DAMP + H + PPI  (cytoplasm)
   Genes: KVU_0883

48. 5'-nucleotidase (dAMP)
   DAMP + H2O → DA + PI  (cytoplasm)
   Genes: KVU_0691 or KVU_1714

49. purine-nucleoside phosphorylas(punA)
   DA + PI ⇌ AD + DR1P  (cytoplasm)
   Genes: KVU_0385

50. purine-nucleoside phosphorylas(punA)
   ADN + PI ⇌ AD + R1P  (cytoplasm)
   Genes: KVU_0385

51. adenine phosphoribosyltransferase (apt)
   AD + PRPP → AMP + PPI  (cytoplasm)
   Genes: KVU_0316

52. adenine aminohydrolase,
   AD + H2O + H → HYXN + NH3  (cytoplasm)
   Genes: KVU_0822 or KVU_1075 or KVU_2324

53. xanthine dehydrogenase(YagR)
   H2O + HYXN + NAD → H + NADH + XAN  (cytoplasm)
   Genes: peg.2950 and peg.2951

54. xanthine dehydrogenase(YagR)
   H2O + NAD + XAN → H + NADH + URATE  (cytoplasm)
   Genes: peg.2950 and peg.2951

55. purine-nucleoside phosphorylas(punA)
   PI + XTSINE ⇌ R1P + XAN  (cytoplasm)
   Genes: KVU_0385

56. phosphopentomutase(deoB);phosphoglucomutase(pgm)
   R1P ⇌ R5P  (cytoplasm)
   Genes: KVU_1227

57. transketolase
   S7P + T3P1 ⇌ R5P + XUL5P  (cytoplasm)
   Genes: KVU_1671

58. ribokinase(rbsK)
   ATP + RIB ⇌ ADP + H + R5P  (cytoplasm)
   Genes: KVU_2238

59. ribose 5-phosphate isomerase A(rpiA)
   R5P ⇌ RL5P  (cytoplasm)
   Genes: KVU_0356

60. ribulose-phosphate 3-epimerase(rpe)
   RL5P ⇌ XUL5P  (cytoplasm)
   Genes: KVU_2194

61. transketolase
   E4P + XUL5P ⇌ F6P + T3P1  (cytoplasm)
   Genes: KVU_1671

62. transaldolase
   S7P + T3P1 ⇌ E4P + F6P  (cytoplasm)
   Genes: KVU_1236

63. 3-deoxy-D-arabino-heptulosonate 7-phosphate synthetase
   E4P + H2O + PEP → 3DDAH7P + PI  (cytoplasm)
   Genes: KVU_0849

64. 3-dehydroquinate synthase
   3DDAH7P → DQT + PI  (cytoplasm)
   Genes: KVU_PA0203 or peg.844

65. 3-dehydroquinate dehydratase II
   DQT ⇌ DHSK + H2O  (cytoplasm)
   Genes: KVU_0110 or KVU_2382

66. shikimate 5-dehydrogenase
   DHSK + H + NADPH ⇌ NADP + SME  (cytoplasm)
   Genes: KVU_2375

67. shikimate kinase
   ATP + SME → ADP + H + SME3P  (cytoplasm)
   Genes: peg.843

68. 3-phosphoshikimate 1-carboxyvinyltransferase
   PEP + SME3P ⇌ 3PSME + PI  (cytoplasm)
   Genes: KVU_0103

69. chorismate synthase
   3PSME → CHOR + PI  (cytoplasm)
   Genes: peg.2651

70. chorismate lyase
   CHOR + GLN → AN + GLU + H + PYR  (cytoplasm)
   Genes: KVU_0612 and peg.864

71. anthranilate phosphoribosyltransferase
   AN + PRPP → NPRAN + PPI  (cytoplasm)
   Genes: KVU_0609

72. phosphoribosylanthranilate isomerase
   NPRAN → CPAD5P  (cytoplasm)
   Genes: KVU_0268

73. indole-3-glycerol-phosphate synthase
   CPAD5P + H → CO2 + H2O + IGP  (cytoplasm)
   Genes: KVU_0607

74. tryptophan synthase
   IGP + SER → H2O + T3P1 + TRP  (cytoplasm)
   Genes: KVU_0270 and KVU_0274

75. tryptophan synthase
   IGP ⇌ IND + T3P1  (cytoplasm)
   Genes: KVU_0270 and KVU_0274

76. tryptophan synthase
   IND + SER ⇌ H2O + TRP  (cytoplasm)
   Genes: KVU_0270 and KVU_0274

77. biomass equation
   0.0036 ACCOA + 0.675 ALA + 0.3497 ARG + 0.1367 ASN + 0.3065 ASP + 59.7269 ATP + 0.0119 BT + 0.003 CL + 0.0038 COA + 0.1578 CTP + 0.0365 CYS + 0.0195 DATP + 0.0314 DCTP + 0.0314 DGTP + 0.0195 DTTP + 0.0037 FAD + 0.1858 GLN + 0.2548 GLU + 0.1557 GLYCOGEN + 0.4416 GLY + 0.197 GTP + 59.5704 H2O + 0.1061 HIS + 0.2855 ILE + 0.5319 LEU + 0.0089 LPS_eco + 0.1294 LYS + 0.1439 MET + 0.0039 NADP + 0.0044 NAD + 0.0255 PEPTX + 0.0876 PE + 0.0203 PG + 0.1893 PHE + 0.0088 PQQ + 0.2693 PRO + 0.004 Q8 + 0.2604 SER + 0.0069 THDP + 0.0065 THF + 0.2855 THR + 0.0696 TRP + 0.1153 TYR + 0.1307 UTP + 0.3692 VAL → 59.5704 ADP + 59.5704 H + 59.5704 PI + 0.7439 PPI  (cytoplasm)

78. glyceraldehyde 3-phosphate dehydrogenase(gapA)
   13PDG + H + NADH ⇌ NAD + PI + T3P1  (cytoplasm)
   Genes: KVU_1674

79. 1-deoxy-D-xylulose-5-phosphate synthase
   H + PYR + T3P1 → CO2 + DX5P  (cytoplasm)
   Genes: KVU_2503

80. pyridoxine 5-phosphate synthase
   3A2OP + DX5P → 2 H2O + H + P5P + PI  (cytoplasm)
   Genes: KVU_0161

81. pyridoxamine 5'-phosphate oxidase
   O2 + P5P → H2O2 + PDXL5PI  (cytoplasm)
   Genes: KVU_0618

82. 1-deoxy-D-xylulose-5-phosphate reductoisomerase
   DX5P + H + NADPH ⇌ 2ME4P + NADP  (cytoplasm)
   Genes: KVU_1046

83. 2-C-methyl-D-erythritol 4-phosphate cytidylyltransferase
   2ME4P + CTP + H ⇌ 4C2ME + PPI  (cytoplasm)
   Genes: KVU_0798 or KVU_1312

84. 4-diphosphocytidyl-2-C-methyl-D-erythritol kinase
   4C2ME + ATP ⇌ 2P4C2ME + ADP + H  (cytoplasm)
   Genes: KVU_0123

85. 2-C-methyl-D-erythritol 2,4-cyclodiphosphate synthase
   2P4C2ME ⇌ 2MECDP + CMP  (cytoplasm)
   Genes: KVU_0798

86. (E)-4-hydroxy-3-methylbut-2-enyl-diphosphate synthase
   2MECDP + NADH → H2MB4P + H2O + NAD  (cytoplasm)
   Genes: KVU_0698

87. 4-hydroxy-3-methylbut-2-enyl diphosphate reductase
   H2MB4P + H + NADPH → H2O + IPP + NADP  (cytoplasm)
   Genes: KVU_0166

88. di-trans,poly-cis-decaprenylcistransferase
   FRDP + 8 IPP ⇌ 8 PPI + UDCPDP  (cytoplasm)
   Genes: KVU_1048

89. undecaprenyl-diphosphatase
   H2O + UDCPDP → H + PI + UDCPP  (cytoplasm)
   Genes: KVU_1960

90. phospho-N-acetylmuramoyl-pentapeptide-transferase
   UDCPP + UGMDA → UAGMDA + UMP  (cytoplasm)
   Genes: KVU_1466

91. UDP-N-acetylglucosamine--N-acetylmuramyl-(pentapeptide) pyrophosphoryl-undecaprenol N-acetylglucosamine transferase
   UAGMDA + UDPNAG → H + UAAGMDA + UDP  (cytoplasm)
   Genes: KVU_1483

92. cytidylate kinase(cmk) / uridylate kinase(pyrH)
   ATP + UMP ⇌ ADP + UDP  (cytoplasm)
   Genes: KVU_0597

93. 5'-nucleotidase (UMP)
   H2O + UMP → PI + URI  (cytoplasm)
   Genes: KVU_0691 or KVU_1714

94. uridine hydrolase
   H2O + URI ⇌ RIB + URA  (cytoplasm)

95. dihydrothymine dehydrogenase
   H + NADPH + URA → DIHURA + NADP  (cytoplasm)

96. dihydropyrimidinase
   DIHURA + H2O → CAALA + H  (cytoplasm)
   Genes: KVU_0522 or KVU_PB0055

97. beta-ureidopropionase
   CAALA + H2O + 2 H → CO2 + NH3 + bALA  (cytoplasm)
   Genes: KVU_0520

98. pantoate-?-alanine ligase
   ATP + PANT + bALA → AMP + H + PNTO + PPI  (cytoplasm)

99. pantothenate kinase
   ATP + PNTO → 4PPNTO + ADP + H  (cytoplasm)
   Genes: KVU_0348

100. phosphopantothenate--cysteine ligase
   4PPNTO + CTP + CYS → 4PPNCYS + CMP + H + PPI  (cytoplasm)
   Genes: peg.2937

101. phosphopantothenoylcysteine decarboxylase
   4PPNCYS + H → 4PPNTE + CO2  (cytoplasm)
   Genes: peg.2937

102. pantetheine-phosphate adenylyltransferase
   4PPNTE + ATP + H → DPCOA + PPI  (cytoplasm)
   Genes: KVU_1675

103. dephospho-CoA kinase
   ATP + DPCOA → ADP + COA + H  (cytoplasm)
   Genes: KVU_2250

104. purine-nucleoside phosphorylas(punA)
   DU + PI ⇌ DR1P + URA  (cytoplasm)
   Genes: KVU_0385

105. 2-Deoxy-D-ribose 1-phosphate 1,5-phosphomutase,
   DR1P ⇌ DR5P  (cytoplasm)
   Genes: KVU_1723

106. ribokinase(rbsK)
   ATP + DRIB ⇌ ADP + DR5P + H  (cytoplasm)
   Genes: KVU_2238

107. Deoxyribose-phosphate aldolase(deoC)
   DR5P ⇌ ACAL + T3P1  (cytoplasm)
   Genes: KVU_1859

108. threonine aldolase(low-specificity)
   THR ⇌ ACAL + GLY  (cytoplasm)
   Genes: peg.702

109. alcohol dehydrogenase (ethanol)
   ETOL + NAD ⇌ ACAL + H + NADH  (cytoplasm)
   Genes: KVU_0808 or KVU_PB0211

110. glycine dehydrogenase(gcvP)
   GLY + LIPOYLPROTEIN → CO2 + SAP  (cytoplasm)
   Genes: KVU_1099

111. aminomethyltransferase(gcvT)
   H + SAP + THF → DIHYDROLIPOYLPROTEIN + METTHF + NH3  (cytoplasm)
   Genes: KVU_1097 or KVU_1098

112. dihydrolipoamide dehydrogenase(pdhD)
   DIHYDROLIPOYLPROTEIN + NAD → H + LIPOYLPROTEIN + NADH  (cytoplasm)
   Genes: KVU_1453 or KVU_2452

113. methylenetetrahydrofolate reductase
   2 H + METTHF + NADPH → MTHF + NADP  (cytoplasm)
   Genes: KVU_1754

114. 5-methyltetrahydrofolate--homocysteine methyltransferase(metH)
   HCYS + MTHF → H + MET + THF  (cytoplasm)
   Genes: KVU_2418

115. S-adenosylmethionine synthetase(metK)
   ATP + H2O + MET → PI + PPI + SAM  (cytoplasm)
   Genes: KVU_0288

116. methionine racemase
   DMET ⇌ MET  (cytoplasm)

117. aminopeptidase (met-ala)
   H2O + METALA ⇌ ALA + MET  (cytoplasm)
   Genes: KVU_1205 or KVU_1146 or KVU_1259 or KVU_0070 or KVU_2588 or KVU_PB0027 or KVU_2048

118. serine-pyruvate transaminase
   PYR + SER ⇌ ALA + HPYR  (cytoplasm)
   Genes: KVU_1756

119. UDP-N-acetylmuramate--alanine ligase
   ALA + ATP + UDPNAM → ADP + H + PI + UDPNAMA  (cytoplasm)
   Genes: KVU_1482

120. UDP-N-acetylmuramoyl-L-alanyl-D-glutamate synthetase
   ATP + DGLU + UDPNAMA → ADP + H + PI + UDPNAMAG  (cytoplasm)
   Genes: KVU_1194

121. UDP-N-acetylmuramoyl-L-alanyl-D-glutamyl-meso-2,6-diaminopimelate synthetase
   ATP + MDAPIM + UDPNAMAG → ADP + H + PI + UGMD  (cytoplasm)
   Genes: peg.1744

122. UDP-N-acetylmuramoyl-L-alanyl-D-glutamyl-meso-2,6-diaminopimeloyl-D-alanyl-D-alanine synthetase
   ALAALA + ATP + UGMD → ADP + H + PI + UGMDA  (cytoplasm)
   Genes: peg.1743

123. alanine racemase
   DALA ⇌ ALA  (cytoplasm)
   Genes: KVU_0886

124. aminopeptidase (ala-glu)
   ALAGLU + H2O ⇌ ALA + GLU  (cytoplasm)
   Genes: KVU_1205 or KVU_1146 or KVU_1259 or KVU_0070 or KVU_2588 or KVU_PB0027

125. aminopeptidase (ala-asp)
   ALAASP + H2O ⇌ ALA + ASP  (cytoplasm)
   Genes: KVU_1205 or KVU_1146 or KVU_1259 or KVU_0070 or KVU_2588 or KVU_PB0027

126. aminopeptidase (ala-gly)
   H2O + LALAGLY ⇌ ALA + GLY  (cytoplasm)
   Genes: KVU_1205 or KVU_1146 or KVU_1259 or KVU_0070 or KVU_2588 or KVU_PB0027

127. aminopeptidase (ala-gln)
   ALAGLN + H2O ⇌ ALA + GLN  (cytoplasm)
   Genes: KVU_1205 or KVU_1146 or KVU_1259 or KVU_0070 or KVU_2588 or KVU_PB0027

128. aminopeptidase (ala-his)
   ALAHIS + H2O ⇌ ALA + HIS  (cytoplasm)
   Genes: KVU_1205 or KVU_1146 or KVU_1259 or KVU_0070 or KVU_2588 or KVU_PB0027

129. aminopeptidase (ala-leu)
   ALALEU + H2O ⇌ ALA + LEU  (cytoplasm)
   Genes: KVU_1205 or KVU_1146 or KVU_1259 or KVU_0070 or KVU_2588 or KVU_PB0027 or KVU_0034

130. aminopeptidase (ala-thr)
   ALATHR + H2O ⇌ ALA + THR  (cytoplasm)
   Genes: KVU_1205 or KVU_1146 or KVU_1259 or KVU_0070 or KVU_2588 or KVU_PB0027

131. threonine dehydratase
   THR → NH3 + OBUT  (cytoplasm)
   Genes: KVU_2443 or KVU_2235

132. acetolactate synthase
   2HETPP + OBUT → ABUT + THDP  (cytoplasm)
   Genes: KVU_0677 and KVU_0678

133. ketol-acid reductoisomerase(ilvC)
   ABUT ⇌ HMOP  (cytoplasm)
   Genes: KVU_0509

134. ketol-acid reductoisomerase(ilvC)
   HMOP + H + NADPH ⇌ DHMP + NADP  (cytoplasm)
   Genes: KVU_0509

135. dihydroxy-acid dehydratase(ilvD)
   DHMP → 3MOP + H2O  (cytoplasm)
   Genes: KVU_0046

136. branched-chain amino acid aminotransferase(ilvE)
   3MOP + GLU → AKG + ILE  (cytoplasm)
   Genes: KVU_2273 or KVU_PA0188

137. phosphoserine aminotransferase
   GLU + OHPB ⇌ AKG + PHT  (cytoplasm)
   Genes: KVU_2357

138. D-alanine transaminase
   AKG + DALA ⇌ DGLU + PYR  (cytoplasm)
   Genes: KVU_2546

139. glutamate racemase
   DGLU ⇌ GLU  (cytoplasm)
   Genes: KVU_1664

140. histidinol-phosphate aminotransferase(hisC)
   GLU + IMACP → AKG + HISOLP  (cytoplasm)
   Genes: KVU_0441 or KVU_1757

141. histidinol-phosphatase
   H2O + HISOLP → HISOL + PI  (cytoplasm)
   Genes: KVU_1787

142. histidinol dehydrogenase(hisD)
   HISOL + NAD → HISTIDINAL + H + NADH  (cytoplasm)
   Genes: KVU_1607

143. histidinol dehydrogenase(hisD)
   H2O + HISTIDINAL + NAD → HIS + 2 H + NADH  (cytoplasm)
   Genes: KVU_1607

144. glutamate 5-kinase
   ATP + GLU → ADP + GLU5P  (cytoplasm)
   Genes: KVU_1445

145. glutamate-5-semialdehyde dehydrogenase(proA)
   GLU5P + H + NADPH → GLUGSAL + NADP + PI  (cytoplasm)
   Genes: KVU_1444

146. spontaneous
   GLUGSAL ⇌ H2O + H + P5C  (cytoplasm)

147. delta 1-pyrroline-5-carboxylate dehydrogenase
   2 H2O + NADP + P5C → GLU + H + NADPH  (cytoplasm)
   Genes: KVU_1751

148. glutamine synthetase(glnA)
   ATP + GLU + NH3 → ADP + GLN + H + PI  (cytoplasm)
   Genes: KVU_0291 or KVU_0293 or KVU_1796

149. glutamine amidotransferase / cyclase
   GLN + PRLP → AICAR + DIMGP + GLU + H  (cytoplasm)
   Genes: KVU_1865

150. phosphoribosylaminoimidazolecarboxamide formyltransferase(purH)
   AICAR + FTHF → PRFICA + THF  (cytoplasm)
   Genes: KVU_1907

151. IMP cyclohydrolase(purH)
   PRFICA ⇌ H2O + IMP  (cytoplasm)
   Genes: KVU_1907

152. IMP dehydrogenase(guaB)
   H2O + IMP + NAD → H + NADH + XMP  (cytoplasm)
   Genes: KVU_0794

153. 5'-nucleotidase (XMP)
   H2O + XMP → PI + XTSINE  (cytoplasm)
   Genes: KVU_0691 or KVU_1714

154. purine nucleosidase( iunH)
   H2O + XTSINE → RIB + XAN  (cytoplasm)
   Genes: KVU_0676 or KVU_1884

155. hypoxanthine phosphoribosyltransferase(hpt)
   PRPP + XAN → PPI + XMP  (cytoplasm)
   Genes: KVU_1169

156. GMP synthase(guaA)
   ATP + GLN + H2O + XMP → AMP + GLU + GMP + 2 H + PPI  (cytoplasm)
   Genes: KVU_1173

157. glutamate-cysteine ligase
   ATP + CYS + GLU ⇌ ADP + GC + H + PI  (cytoplasm)
   Genes: KVU_0138

158. glutathione synthetase
   ATP + GC + GLY → ADP + H + PI + RGT  (cytoplasm)
   Genes: KVU_2586

159. lactoylglutathione lyase(gloA)
   MTHGXL + RGT ⇌ LGT  (cytoplasm)
   Genes: KVU_0688 or KVU_2474

160. hydroxyacylglutathione hydrolase(gloB)
   H2O + LGT → H + LAC + RGT  (cytoplasm)
   Genes: KVU_0450

161. D-lactate dehydrogenase
   LAC + NAD ⇌ H + NADH + PYR  (cytoplasm)
   Genes: KVU_0281

162. acetolactate synthase
   H + PYR + THDP → 2HETPP + CO2  (cytoplasm)
   Genes: KVU_0677 and KVU_0678

163. acetolactate synthase
   2HETPP + PYR → ALCTT + THDP  (cytoplasm)
   Genes: KVU_0677 and KVU_0678

164. ketol-acid reductoisomerase(ilvC)
   ALCTT ⇌ 33HMEOXOBUT  (cytoplasm)
   Genes: KVU_0509

165. ketol-acid reductoisomerase(ilvC)
   33HMEOXOBUT + H + NADPH ⇌ DH3MVA + NADP  (cytoplasm)
   Genes: KVU_0509

166. dihydroxy-acid dehydratase(ilvD)
   DH3MVA → H2O + OMVAL  (cytoplasm)
   Genes: KVU_0046

167. 3-methyl-2-oxobutanoate hydroxymethyltransferase
   H2O + METTHF + OMVAL → AKP + THF  (cytoplasm)

168. 2-dehydropantoate 2-reductase
   AKP + H + NADPH → NADP + PANT  (cytoplasm)
   Genes: KVU_PB0063

169. Serine hydroxymethyltransferase
   GLY + H2O + METTHF ⇌ SER + THF  (cytoplasm)
   Genes: peg.2015

170. serine-glyoxylate transaminase
   GLX + SER ⇌ GLY + HPYR  (cytoplasm)
   Genes: KVU_1756

171. aminopeptidase (gly-cys)
   GLYCYS + H2O ⇌ CYS + GLY  (cytoplasm)
   Genes: KVU_1205 or KVU_1146 or KVU_1259 or KVU_0070 or KVU_2588 or KVU_PB0027

172. aminopeptidase (gly-leu)
   GLYLEU + H2O ⇌ GLY + LEU  (cytoplasm)
   Genes: KVU_1205 or KVU_1146 or KVU_1259 or KVU_0070 or KVU_2588 or KVU_PB0027 or KVU_0034

173. aminopeptidase (gly-phe)
   GLYPHE + H2O ⇌ GLY + PHE  (cytoplasm)
   Genes: KVU_1205 or KVU_1146 or KVU_1259 or KVU_0070 or KVU_2588 or KVU_PB0027

174. aminopeptidase (gly-tyr)
   GLYTYR + H2O ⇌ GLY + TYR  (cytoplasm)
   Genes: KVU_1205 or KVU_1146 or KVU_1259 or KVU_0070 or KVU_2588 or KVU_PB0027

175. aminopeptidase (gly-asn)
   GLYASNL + H2O ⇌ ASN + GLY  (cytoplasm)
   Genes: KVU_1205 or KVU_1146 or KVU_1259 or KVU_0070 or KVU_2588 or KVU_PB0027

176. L-asparaginase
   ASN + H2O → ASP + NH3  (cytoplasm)
   Genes: KVU_0102

177. aromatic-amino-acid transaminase
   ASP + PHEN → AG + OA  (cytoplasm)
   Genes: KVU_0066

178. cyclohexadieny/prephenate dehydrogenase
   AG + NAD → CO2 + NADH + TYR  (cytoplasm)
   Genes: KVU_0442

179. prephenate dehydratase
   AG + H → CO2 + H2O + PHE  (cytoplasm)
   Genes: KVU_0426

180. malate dehydrogenase(mdh)
   MAL + NAD ⇌ H + NADH + OA  (cytoplasm)
   Genes: KVU_2458 or KVU_PB0044

181. citrate synthase(gltA)
   ACCOA + H2O + OA ⇌ CIT + COA + H  (cytoplasm)
   Genes: KVU_1659

182. aconitate hydratase(acnA)
   CIT ⇌ ICIT  (cytoplasm)
   Genes: KVU_0869

183. phosphoenolpyruvate carboxykinase(pckA)
   ATP + OA → ADP + CO2 + PEP  (cytoplasm)
   Genes: KVU_2567

184. UDP-N-acetylglucosamine 1-carboxyvinyltransferase
   PEP + UDPNAG → PI + UACCG  (cytoplasm)
   Genes: peg.368 and peg.369

185. UDP-N-acetylenolpyruvoylglucosamine reductase
   H + NADPH + UACCG → NADP + UDPNAM  (cytoplasm)
   Genes: peg.1765

186. pyruvate kinase(pyk)
   ADP + H + PEP → ATP + PYR  (cytoplasm)
   Genes: KVU_2550

187. 2-dehydro-3-deoxyphosphogluconate aldolase / 4-hydroxy-2-oxoglutarate aldolase(eda)
   HYDROXYAKG ⇌ GLX + PYR  (cytoplasm)
   Genes: KVU_PB0157

188. malate synthase(glcB)
   ACCOA + GLX + H2O → COA + H + MAL  (cytoplasm)
   Genes: KVU_1204

189. malate dehydrogenase (oxaloacetate-decarboxylating)(NADP+)
   MAL + NADP → CO2 + NADPH + PYR  (cytoplasm)
   Genes: KVU_PB0117

190. dihydrodipicolinate synthase(dapA)
   ASPSA + PYR → DHDP + 2 H2O + H  (cytoplasm)
   Genes: KVU_0072 or KVU_PB0057

191. dihydrodipicolinate reductase
   DHDP + H + NADPH → NADP + TDHDP  (cytoplasm)
   Genes: peg.2658

192. L-serine ammonia-lyase
   SER ⇌ NH3 + PYR  (cytoplasm)
   Genes: KVU_2443

193. pyruvate,orthophosphate dikinase(ppdK)
   ATP + PI + PYR → AMP + H + PEP + PPI  (cytoplasm)
   Genes: KVU_0505

194. enolase(eno)
   2PG ⇌ H2O + PEP  (cytoplasm)
   Genes: KVU_1655

195. 2-dehydro-3-deoxyphosphooctonate aldolase (KDO 8-P synthase)
   A5P + H2O + PEP → KDO8P + PI  (cytoplasm)
   Genes: KVU_2449

196. 3-deoxy-D-manno-octulosonate 8-phosphate phosphatase
   H2O + KDO8P → KDO + PI  (cytoplasm)

197. 3-deoxy-manno-octulosonate cytidylyltransferase
   CTP + KDO → CMPKDO + PPI  (cytoplasm)
   Genes: KVU_2199

198. 3-deoxy-D-manno-octulosonic-acid transferase2
   CMPKDO + LIPIDA → CMP + H + KDOLIPID4  (cytoplasm)
   Genes: KVU_1197 or KVU_2299

199. 3-deoxy-D-manno-octulosonic-acid transferase
   CMPKDO + KDOLIPID4 → CMP + H + K2LIPIV  (cytoplasm)
   Genes: KVU_1197 or KVU_2299

200. lipid A biosynthesis lauroyl acyltransferase
   C120ACP + K2LIPIV → ACP + LK2LIPIV  (cytoplasm)
   Genes: KVU_1800

201. 3-oxoacyl-[acyl-carrier-protein] synthase III
   ACCOA + ACP → ACACP + COA  (cytoplasm)
   Genes: KVU_0874 or KVU_PA0227

202. decanoyl-(acyl-carrier protein) synthesis
   ACACP + 12 H + 4 MALACP + 8 NADPH → 4 ACP + C100ACP + 4 CO2 + 4 H2O + 8 NADP  (cytoplasm)
   Genes: (KVU_2445 or KVU_0647) and KVU_0644 and (KVU_0617 or KVU_2444) and KVU_1042

203. [acyl-carrier-protein] S-malonyltransferase
   ACP + MALCOA ⇌ COA + MALACP  (cytoplasm)
   Genes: KVU_0643

204. 3-oxoacyl-[acyl-carrier-protein] synthase
   C120ACP + 2 H + MALACP + NADPH → ACP + C14HACP + CO2 + NADP  (cytoplasm)
   Genes: (KVU_2445 or KVU_0647) and KVU_0644

205. UDP-3-O-[3-hydroxymyristoyl] glucosamine N-acyltransferase
   C14HACP + UDPG2A → ACP + H + UDPG23A  (cytoplasm)
   Genes: KVU_0585

206. lipid-A-disaccharide synthase
   LIPIDX + UDPG23A ⇌ DISAC1P + H + UDP  (cytoplasm)
   Genes: KVU_1038

207. Tetraacyldisaccharide 4'kinase
   ATP + DISAC1P → ADP + H + LIPIDA  (cytoplasm)
   Genes: KVU_2298

208. UDP-2,3-diacylglucosamine hydrolase
   H2O + UDPG23A → 2 H + LIPIDX + UMP  (cytoplasm)
   Genes: KVU_1101

209. UDP-N-acetylglucosamine acyltransferase
   C14HACP + UDPNAG → ACP + UDPG2AA  (cytoplasm)
   Genes: KVU_1041

210. UDP-3-O-[3-hydroxymyristoyl] N?acetylglucosamine deacetylase
   H2O + UDPG2AA → AC + UDPG2A  (cytoplasm)
   Genes: KVU_1480

211. dodecanoyl-(acyl-carrier protein) synthesis
   ACACP + 15 H + 5 MALACP + 10 NADPH → 5 ACP + C120ACP + 5 CO2 + 5 H2O + 10 NADP  (cytoplasm)
   Genes: (KVU_2445 or KVU_0647) and KVU_0644 and (KVU_0617 or KVU_2444) and KVU_1042

212. acyl-ACP formation(by hand)
   0.0503 C100ACP + 0.0332 C120ACP + 0.0279 C140ACP + 0.3469 C160ACP + 0.0261 C161ACP + 0.0271 C180ACP + 0.4886 C181ACP → ACYLACP  (cytoplasm)

213. glycerol-3-phosphate O-acyltransferase
   ACYLACP + GL3P → ACP + AGL3P  (cytoplasm)
   Genes: KVU_0108 or KVU_0139

214. 1-acyl-sn-glycerol-3-phosphate acyltransferase(plsC)
   ACYLACP + AGL3P → ACP + PA  (cytoplasm)
   Genes: KVU_0144 or KVU_0791

215. phosphatidate cytidylyltransferase(cdsA)
   CTP + H + PA → CDPDG + PPI  (cytoplasm)
   Genes: KVU_1047

216. cardiolipin synthase(cls)
   CDPDG + PG → CL + CMP + H  (cytoplasm)
   Genes: KVU_0045

217. CDP-diacylglycerol-glycerol-3-phosphate 3-phosphatidyltransferase(pgsA)
   CDPDG + GL3P → CMP + H + PGP  (cytoplasm)
   Genes: KVU_0116

218. phosphatidylglycerophosphatase(pgpA)
   H2O + PGP → PG + PI  (cytoplasm)
   Genes: KVU_0797

219. phosphatidylserine synthase
   CDPDG + SER ⇌ CMP + H + PS  (cytoplasm)

220. phosphatidylserine decarboxylase
   H + PS → CO2 + PE  (cytoplasm)

221. myristoyl-(acyl-carrier protein) synthesis
   ACACP + 18 H + 6 MALACP + 12 NADPH → 6 ACP + C140ACP + 6 CO2 + 6 H2O + 12 NADP  (cytoplasm)
   Genes: (KVU_2445 or KVU_0647) and KVU_0644 and (KVU_0617 or KVU_2444) and KVU_1042

222. lipid A biosynthesis (KDO)2-(lauroyl)-lipid iva acyltransferase
   C140ACP + LK2LIPIV → ACP + K2LIPA  (cytoplasm)
   Genes: KVU_0585

223. lipopolysaccharide biosynthesis
   3 ADPHEP + 2 CDPETN + 3 CMPKDO + K2LIPA + 2 UDPG → 3 ADP + 2 CDP + 3 CMP + 10 H + LPS_eco + 2 UDP  (cytoplasm)

224. ribonucleoside-diphosphate reductase
   CDP + TRDRD → DCDP + H2O + TRDOX  (cytoplasm)
   Genes: KVU_1092 and KVU_1093 and KVU_1094

225. cytidylate kinase(cmk)
   ATP + DCMP ⇌ ADP + DCDP  (cytoplasm)
   Genes: KVU_0529

226. nucleoside-diphosphate kinase(ndk)
   ATP + DCDP ⇌ ADP + DCTP  (cytoplasm)
   Genes: KVU_1128

227. dCTP deaminase(dcd)
   DCTP + H2O + H → DUTP + NH3  (cytoplasm)
   Genes: KVU_0871

228. nucleoside-diphosphate kinase(ndk)
   ATP + DUDP ⇌ ADP + DUTP  (cytoplasm)
   Genes: KVU_1128

229. nucleoside-triphosphate pyrophosphatase(mazG)
   DUTP + H2O → DUMP + H + PPI  (cytoplasm)
   Genes: KVU_0883

230. thymidylate synthase (FAD)
   DUMP + FADH2 + METTHF → DTMP + FAD + THF  (cytoplasm)
   Genes: KVU_1514

231. thymidylate synthase
   DCMP + METTHF ⇌ DHF + DTMP  (cytoplasm)

232. thymidylate kinase(tmk)
   ATP + DTMP ⇌ ADP + DTDP  (cytoplasm)
   Genes: KVU_1971

233. NAD kinase (dTTP)
   DTTP + NAD ⇌ DTDP + H + NADP  (cytoplasm)
   Genes: KVU_1725

234. nucleoside-diphosphate kinase(ndk)
   ATP + DTDP ⇌ ADP + DTTP  (cytoplasm)
   Genes: KVU_1128

235. glucose-1-phosphate thymidylyltransferase
   DTTP + G1P + H → DTDPGLC + PPI  (cytoplasm)
   Genes: KVU_2402

236. dTDPglucose 4,6-hydro-lyase,
   DTDPGLC ⇌ DTDPDDG + H2O  (cytoplasm)
   Genes: KVU_2172

237. dTDP-4-dehydro-6-deoxy-D-glucose 3,5-epimerase,
   DTDPDDG ⇌ DTDPDDM  (cytoplasm)
   Genes: KVU_2171

238. dTDP-4-dehydrorhamnose reductase
   DTDPDDM + H + NADPH ⇌ DTDPDM + NADP  (cytoplasm)
   Genes: KVU_2403

239. 5'-nucleotidase (dTMP)
   DTMP + H2O → DT + PI  (cytoplasm)
   Genes: KVU_0691 or KVU_1714

240. thymidine phosphorylase
   DR1P + THY ⇌ DT + PI  (cytoplasm)
   Genes: peg.2010

241. thymidine kinase(tdk)
   ATP + DT → ADP + DTMP + H  (cytoplasm)
   Genes: KVU_0371

242. formyltetrahydrofolate deformylase
   FTHF + H2O ⇌ FOR + H + THF  (cytoplasm)
   Genes: KVU_0168

243. formate dehydrogenase (NAD+)
   FOR + NAD → CO2 + NADH  (cytoplasm)

244. folylpolyglutamate synthase
   ATP + GLU + THF → ADP + H + PI + THFGLU  (cytoplasm)
   Genes: KVU_0043

245. uridylate kinase (dUMP)
   ATP + DUMP ⇌ ADP + DUDP  (cytoplasm)
   Genes: KVU_0597

246. 5'-nucleotidase (dUMP)
   DUMP + H2O → DU + PI  (cytoplasm)
   Genes: KVU_0691 or KVU_1714

247. thymidine kinase
   ATP + DU → ADP + DUMP + H  (cytoplasm)
   Genes: KVU_0371

248. thioredoxin reductase (NADPH)(trxB)
   H + NADPH + TRDOX → NADP + TRDRD  (cytoplasm)
   Genes: KVU_0472

249. ribonucleoside-diphosphate reductase
   GDP + TRDRD → DGDP + H2O + TRDOX  (cytoplasm)
   Genes: KVU_1092 and KVU_1093 and KVU_1094

250. nucleoside-diphosphate kinase(ndk)
   ATP + DGDP ⇌ ADP + DGTP  (cytoplasm)
   Genes: KVU_1128

251. dGTPase(dgt)
   DGTP + H2O → DG + PPPI  (cytoplasm)
   Genes: KVU_1491

252. purine-nucleoside phosphorylas(punA)
   DG + PI ⇌ DR1P + GN  (cytoplasm)
   Genes: KVU_0385

253. purine-nucleoside phosphorylas(punA)
   DIN + PI ⇌ DR1P + HYXN  (cytoplasm)
   Genes: KVU_0385

254. purine-nucleoside phosphorylas(punA)
   HYXN + R1P ⇌ INS + PI  (cytoplasm)
   Genes: KVU_0385

255. purine nucleosidase( iunH)
   H2O + INS → HYXN + RIB  (cytoplasm)
   Genes: KVU_0676 or KVU_1884

256. hypoxanthine phosphoribosyltransferase(hpt)
   HYXN + PRPP → IMP + PPI  (cytoplasm)
   Genes: KVU_1169

257. 5'-nucleotidase (IMP)
   H2O + IMP → INS + PI  (cytoplasm)
   Genes: KVU_0691 or KVU_1714

258. adenylosuccinate synthase(purA)
   ASP + GTP + IMP → ASUC + GDP + 2 H + PI  (cytoplasm)
   Genes: KVU_0301

259. adenylosuccinate lyase(purB)
   ASUC → AMP + FUM  (cytoplasm)
   Genes: KVU_1797

260. fumarate hydratase(fumC)
   FUM + H2O ⇌ MAL  (cytoplasm)
   Genes: KVU_1117

261. adenylosuccinate lyase(purB)
   SAICAR ⇌ AICAR + FUM  (cytoplasm)
   Genes: KVU_1797

262. adenine phosphoribosyltransferase(apt)
   AICAR + PPI ⇌ AICAD + PRPP  (cytoplasm)
   Genes: KVU_0316

263. ATP phosphoribosyltransferase
   ATP + PRPP → PPI + PRBATP  (cytoplasm)
   Genes: KVU_1706

264. phosphoribosyl-ATP pyrophosphohydrolase
   H2O + PRBATP → H + PPI + PRBAMP  (cytoplasm)
   Genes: KVU_1866

265. phosphoribosyl-AMP cyclohydrolase
   H2O + PRBAMP → PRFP  (cytoplasm)
   Genes: KVU_1030

266. phosphoribosylformimino-5-aminoimidazole carboxamide ribotide isomerase(hisA)
   PRFP → PRLP  (cytoplasm)
   Genes: KVU_1864

267. nicotinate phosphoribosyltransferase
   H + NICA + PRPP → NAMN + PPI  (cytoplasm)
   Genes: KVU_2339

268. nicotinate-nucleotide adenylyltransferase
   ATP + H + NAMN ⇌ DNAD + PPI  (cytoplasm)
   Genes: KVU_0398

269. deamino-NAD+:ammonia ligase (AMP-forming)
   ATP + DNAD + NH3 → AMP + H + NAD + PPI  (cytoplasm)
   Genes: KVU_1772

270. NAD+ synthase(nadE)
   ATP + DNAD + GLN + H2O → AMP + GLU + H + NAD + PPI  (cytoplasm)
   Genes: KVU_1772

271. dihydrofolate synthase / folylpolyglutamate synthase
   ATP + DHPT + GLU → ADP + DHF + H + PI  (cytoplasm)
   Genes: KVU_0043

272. aminopeptidase (gly-glu)
   GLYGLUL + H2O ⇌ GLU + GLY  (cytoplasm)
   Genes: KVU_1205 or KVU_1146 or KVU_1259 or KVU_0070 or KVU_2588 or KVU_PB0027

273. aminopeptidase (gly-gln)
   GLYGLN + H2O ⇌ GLN + GLY  (cytoplasm)
   Genes: KVU_1205 or KVU_1146 or KVU_1259 or KVU_0070 or KVU_2588 or KVU_PB0027

274. glutamine-fructose-6-phosphate transaminase(glmS)
   F6P + GLN → GA6P + GLU  (cytoplasm)
   Genes: KVU_0416 or KVU_1258

275. phosphomannomutase(glmM)
   GA6P → GA1P  (cytoplasm)
   Genes: KVU_0507

276. glucosamine-1-phosphate N-acetyltransferase
   ACCOA + GA1P → COA + H + NAGA1P  (cytoplasm)
   Genes: KVU_1828

277. UDP-N-acetylglucosamine diphosphorylase
   H + NAGA1P + UTP → PPI + UDPNAG  (cytoplasm)
   Genes: KVU_1828

278. glutamine phosphoribosyldiphosphate amidotransferase
   GLN + H2O + PRPP → GLU + PPI + PRAM  (cytoplasm)
   Genes: KVU_0692